Pathway figure: Interval timing at the sub-cellular level in PCs (A) mGluR7 mediated plasticity in cerebellar PCs is facilitated through the activation of mitogen-activated protein kinase pathway (MAPK) and PI-3-k pathways
Paper: Internal Clocks, mGluR7 and Microtubules: A Primer for the Molecular Encoding of Target Durations in Cerebellar Purkinje Cells and Striatal Medium Spiny Neurons. S. Aryana Yousefzadeh, et al. Front Mol Neurosci. 2019;12:321. PMC6965020, F2

Caption: Interval timing at the sub-cellular level in PCs (A) mGluR7 mediated plasticity in cerebellar PCs is facilitated through the activation of mitogen-activated protein kinase pathway (MAPK) and PI-3-k pathways. These signaling cascades, directly and indirectly, lead to microtubule stabilization and contribute to precisely timed pauses in PCs firings in various ways including down-regulation of AMPA receptor distribution. (B) Moreover, microtubule stabilization as a result of postsynaptic mGluR7 activation in PCs can cause spine shrinkage and synapse-to-nucleus transcription regulator transport (Glu, glutamate; mGluR7, metabotropic glutamate receptor 7; AMPAR, AMPA receptor; NMDAR, NMDA receptor; PI3K, phosphoinositide 3-kinase; Akt, protein kinase B; mTOR, mechanistic target of rapamycin; MEK, MAPK/ERK Kinase; MAPK, mitogen-activated protein kinase; MAP, microtubule-associated protein; CBP, CREB-binding protein; CREB, cAMP response element-binding protein; CaRF, calcium responsive transcription factor; Red filled circles with P inside indicate protein phosphorylation).
